Cellular iron balance
Mechanisms of mammalian iron homeostasis. Kostas Pantopoulos, et al. Biochemistry. ;51(29):5705-5724. PMC3572738, F4

Cellular iron balance. A typical IRE motif consists of a hexanucleotide loop with the sequence 5′-CAGUGH-3′ (H could be A, C, or U) and a stem, interrupted by a bulge with an unpaired C residue. IREs post-transcriptional control expression of regulators of cellular iron metabolism in concert with IRPs. Translational-type IRE/IRP interactions in the 5′ UTR modulate the expression of the mRNAs encoding H- and L-ferritin, ALAS2, m-aconitase, ferroportin, and HIF-2α, which in turn control iron storage, erythroid iron utilization, energy homeostasis, iron efflux, and hypoxic responses, respectively. Conversely, IRE/IRP interactions in the 3′ UTR stabilize the mRNAs encoding TfR1, DMT1, and Cdc14A, which are involved in iron uptake, iron transport, and the cell cycle, respectively. Under physiological conditions, IRP1 is regulated by a reversible ISC switch. Iron deficiency, promotes ISC disassembly and a conformational rearrangement, resulting in conversion of IRP1 from c-aconitase to an IRE-binding protein. The ISC is regenerated in iron-replete cells. Hypoxia favors maintenance of the ISC, while H2O2 promotes its disassembly. When the ISC biogenesis pathway is not operational, iron leads to ubiquitination of apo-IRP1 by the FBXL5 E3 ligase complex (including Skp1, Cul1 and Rbx1), resulting in proteasomal degradation. IRP2 is stable in iron deficient and/or hypoxic cells; under these conditions FBXL5 undergoes ubiquitination and proteasomal degradation. An increase in iron and oxygen levels stabilizes FBXL5 by formation of an Fe-O-Fe center in its hemerythrin domain, triggering the assembly of an E3 ubiquitin ligase complex together with Skp1, Cul1 and Rbx1. This complex ubiquitinates IRP2, leading to its recognition by the proteasome and its degradation.

Possible Homo sapiens genes, matched automatically to the figure's text: CDC14A, FBXL5, ALAS2, SKP1, CUL1
